Automatic matches of the figure's words to Homo sapiens gene names (unchecked): SRC, GRB2, EGR1, LHB

Caption: Binding of GnRH to the GnRHR triggers an intracellular signaling cascade, which radiates from activation of PKC. Tyrosine phosphorylation of Pyk2 and downstream activation of ERK were blocked by general tyrosine kinase inhibitors herbimycin A (Herb A) and PP2, by chelation of intracellular calcium release with EGTA/BAPTA, and by inhibition of PKC by Ro-31–8220. Addition of cytoskeletal inhibitors cytochalasin-D (cyto-D), latrunculin-B (lat-B), and RGDS tetrapeptides, which disrupt focal adhesions, confirmed the association of Pyk2 tyrosine phosphorylation with ERK activation. GnRH induced a focal adhesion-anchored signaling complex between c-Src and Pyk2, because Herb A, cyto-D, and lat-B all blocked the association. Phosphorylated Pyk2 bound Grb2, and this association of Pyk2 activity, signaling complex formation, and ERK activation was confirmed using point mutations of Pyk2. Expression of a c-Src activation site mutant (Y402F) and mutation of the Grb2 binding site (Y881F) in Pyk2 all abrogated activation of ERK. Using dominant-negative mutants and the MEK1/2 inhibitor PD98059, we identified that the signaling complex activated Ras, c-Raf, and MEK, which induced nuclear localization of ERK. The nuclear focus of this Pyk-2-dependent ERK-activated pathway was Egr-1. Using PD98059, constitutively active Egr-1, DNA resections, and point mutation of Egr-1 DNA binding sites within the LH β-subunit gene promoter mapped ERK-responsive Egr-1 dependence to the PP and not the upstream response region (URR). Broken lines indicate activation pathways elucidated by others (, , , , ), whereas solid lines indicate direct activation demonstrated in this study and are described above. Light blue boxes are labeled with the inhibitor and dominant negative mutants used and are positioned at the appropriate point of the MAPK signaling cascade. PLC-β, Phospholipase C-β.
Paper: Proline-Rich Tyrosine Kinase 2 Mediates Gonadotropin-Releasing Hormone Signaling to a Specific Extracellularly Regulated Kinase-Sensitive Transcriptional Locus in the Luteinizing Hormone β-Subunit Gene. Stuart Maudsley, et al. Mol Endocrinol. ;21(5):1216-1233. PMC1951533, F14
Pathway figure: Proline-Rich Tyrosine Kinase 2 Mediates Gonadotropin-Releasing Hormone Signaling
